Reaction: (3S)-Hydroxy-Docasa-Cis,Cis-13,16-Dienoyl Coenzyme A (MNXM1092221) = Trans,Cis,Cis-2,13,16-Docasatrienoyl Coenzyme A (MNXM744591) + H2O (WATER)
Not balanced or not checked.
Compounds:
- (3S)-Hydroxy-Docasa-Cis,Cis-13,16-Dienoyl Coenzyme A (MNXM1092221; biggM:M00085)
- Trans,Cis,Cis-2,13,16-Docasatrienoyl Coenzyme A (MNXM744591; biggM:M03008), C43H68N7O17P3S, charge -4, SMILES CCCCC/C=C\C/C=C\CCCCCCCCCC=CC(=O)SCCNC(=O)CCNC(=O)[C@H](O)C(C)(C)COP(=O)([O-])OP(=O)([O-])OC[C@H]1O[C@@H](N2C=NC3=C(N)N=CN=C32)[C@H](O)[C@@H]1OP(=O)([O-])[O-]
- H2O (WATER; mnx:WATER), H2O, charge 0, SMILES [H]O[H]

The same reaction in each source database:
- BiGG: H2O H2O + Trans,Cis,Cis-2,13,16-Docasatrienoyl Coenzyme A = (3S)-Hydroxy-Docasa-Cis,Cis-13,16-Dienoyl Coenzyme A

Names: Very-Long-Chain (3R)-3-Hydroxyacyl Coenzyme A Dehydratase

Source identifiers: BiGG HMR_2435
MetaNetX MNXR158527
